Rhodoquinone and ubiquinone biosynthesis and function in electron transport chains
Alternative splicing of coq-2 controls the levels of rhodoquinone in animals. June H Tan, et al. eLife. 2020;9:e56376. PMC7434440, F1

(A) In aerobic metabolism, ubiquinone (UQ) shuttles electrons in the ETC from Complex I (CI; yellow box) and quinone-coupled dehydrogenases (QDHs), such as Complex II. These electrons are ultimately transferred to oxygen. In anaerobic metabolism, rhodoquinone (RQ) reverses electron flow in QDHs and facilitates an early exit of electrons from the ETC onto anaerobic electron acceptors (Ae-A), such as fumarate. (B) The RQ biosynthetic pathway in C. elegans requires L-tryptophan, a precursor in the kynurenine pathway. L-Trptophan is transformed into 3-hydroxyanthranilic acid (3HA) in four steps. It is proposed that 3HA is a substrate for COQ-2, producing 3-hydroxy-5-nonaprenylanthranilic acid (NHA), where n=9. The transformation of NHA to RQ requires several shared proteins from the UQ biosynthetic pathway. (C) Eukaryotes can use either p-aminobenzoic acid (pABA) or 4-hydroxybenzoic acid (4HB) as precursors to UQ. Prenylation is facilitated by Coq2 to form 3-hexaprenyl-4-hydroxybenzoic acid (HHB) or 3-hexaprenyl-4-aminobenzoic acid (HAB), where n = varies between species. Further functionalization of these intermediates occurs through a Coq synthome (Coq3–Coq9 and Coq11) to yield UQ.
